Organism: Pseudomonas aeruginosa PAO1
Location: Cytoplasmic
General function: regulation of transcription, DNA-templated
Specific function: sequence-specific DNA binding transcription factor activity

Gene Ontology
Function: sequence-specific DNA binding transcription factor activity
Process: regulation of transcription, DNA-templated

Protein: probable transcriptional regulator (PA0784)